Phosphatidylinositol 4-phosphate (cpd11837) in ModelSEED biochemistry

formula C11H15O16P2R2, charge -3, mass 468.0; SMILES *C(=O)OC[C@H](COP(=O)([O-])O[C@H]1[C@H](O)[C@@H](O)[C@H](OP(=O)([O-])[O-])[C@@H](O)[C@H]1O)OC(*)=O

Synonyms: (2R)-2,3-bis(alkanoyloxy)propyl (1R,2R,3R,4R,5S,6R)-2,3,5,6-tetrahydroxy-4-(phosphonatooxy)cyclohexyl phosphate; 1,2-Diacyl-sn-glycero-3-phospho-(1'-myo-inositol-4'-phosphate); 1-(3-sn-phosphatidyl)-1D-myo-inositol 4-phosphate; 1-Phosphatidyl-1D-myo-inositol 4-phosphate; 1-phosphatidyl-1D-myo-inositol-4-phosphate; 1-phosphatidyl-1D-myo-inositol-4-phosphate trianion; a 1,2-diacyl-sn-glycero-3-phospho-(1D-myo-inositol 4-phosphate); phosphatidylinositol-4-phosphate

KEGG C01277; ChEBI 58178

Formed in:
- ATP + 1-Phosphatidyl-myo-inositol <=> ADP + H+ + Phosphatidylinositol 4-phosphate (rxn06365, EC 2.7.1.67)
- H2O + Phosphatidylinositol-4,5-bisphosphate <=> Phosphate + Phosphatidylinositol 4-phosphate (rxn06682, EC 3.1.3.36)
- H2O + 1-Phosphatidyl-1D-myo-inositol 3,4-bisphosphate <=> Phosphate + Phosphatidylinositol 4-phosphate (rxn07174, EC 3.1.3.64)
- Phosphatidylinositol 4-phosphate [inside] <=> Phosphatidylinositol 4-phosphate [outside] (rxn33579)
- ATP + Phosphatidylinositol <=> ADP + H+ + Phosphatidylinositol 4-phosphate (rxn39391)
- ATP + L-1-phosphatidyl-inositols <=> ADP + H+ + Phosphatidylinositol 4-phosphate (rxn49314)
Consumed in:
- ATP + Phosphatidylinositol 4-phosphate <=> ADP + H+ + Phosphatidylinositol-4,5-bisphosphate (rxn06389, EC 2.7.1.68)
- ATP + Phosphatidylinositol 4-phosphate <=> ADP + H+ + 1-Phosphatidyl-1D-myo-inositol 3,4-bisphosphate (rxn06972, EC 2.7.1.154)
- H2O + Phosphatidylinositol 4-phosphate <=> Phosphate + 1-Phosphatidyl-myo-inositol (rxn13011)
- H2O + Phosphatidylinositol 4-phosphate <=> Phosphate + L-1-phosphatidyl-inositols (rxn53938)